Automatic matches of the figure's words to Homo sapiens gene names (unchecked): TSC2, TSC1, RHEB, EIF4E

Caption: The insulin signaling network that links nutrition to growth and size. Nutrition in the form of amino acids stimulates insulin synthesis. Activation of the insulin receptor and receptor substrate (INR/INS) activates PKC and PKB/Akt via a multi-step pathway. PKC stimulates uptake of amino acids, which activate TOR. Insulin also activates TOR via PKB/Akt. TOR is inhibited by FOXO, which is inhibited by PKB/Akt. TOR stimulates protein synthesis via EIF4E transcriptional initiator, and causes cellular growth in tissues. In the prothoracic glands TOR stimulates ecdysone synthesis. Ecdysone is inhibited by FOXO when bound to Ultraspiracle (Usp) []. Inhibition of TOR by rapamycin inhibits growth and ecdysone synthesis. Ecdysone is also inhibited by juvenile hormone, which begins to decay at the critical weight, due to oxygen restriction. Thus, the ultimate control in this network resides in two environmental factors, nutrition and oxygen restriction
Paper: Big or fast: two strategies in the developmental control of body size. H. Frederik Nijhout. BMC Biol. 2015;13:57. PMC4524427, F1
Pathway figure: Insulin signaling network that links nutrition to growth and size
